MIBiG BGC0000267: saquayamycin Z

Organism: Micromonospora sp. Tu 6368 (NCBI taxon 428986)
Biosynthetic class: PKS, Type II; saccharide, oligosaccharide (glycosyltransferase saqGT5 (evidence: Knock-out construct); glycosyltransferase saqGT2 (evidence: Knock-out construct); glycosyltransferase saqGT3 (evidence: Knock-out construct); glycosyltransferase saqGT4; glycosyltransferase saqGT1 (evidence: Knock-out construct); glycosyltransferase saqGT6 (evidence: Knock-out construct))
Locus: FJ670504.1. Evidence linking the locus to the compound: Knock-out studies
Annotation: completeness complete, quality questionable.

Compounds
saquayamycin Z: C72H102O29, 1430.6507 Da; SMILES C[C@@H]1O[C@H](CC[C@@H]1O)O[C@@H]1C[C@H](O[C@H]2CC[C@H](O[C@@H]3C[C@H](O[C@H]4CC[C@H](O[C@@]5(C)CC(=O)[C@]6(O)C7=C(OC8=C(C=CC([C@H]9C[C@@H](O)[C@H](O[C@H]%10C[C@H](O)C(O[C@H]%11CC[C@H](O[C@@H]%12O[C@@H](C)C(=O)C=C%12)[C@H](C)O%11)[C@H](C)O%10)[C@@H](C)O9)=C8O)C7=O)C=C[C@]6(O)C5)O[C@H]4C)O[C@H](C)[C@H]3O)O[C@H]2C)O[C@H](C)[C@H]1O; bioactivity: antibacterial, cytotoxic; database ids npatlas:NPA02196

Genes, in cluster order
ACP19348.1 (142 aa, - strand): hypothetical protein
saqI (ACP19349.1; 382 aa, + strand): SaqI
saqP (ACP19350.1; 299 aa, + strand): SaqP
saqE (ACP19351.1; 490 aa, + strand): SaqE. predicted role: biosynthetic, additional
saqF (ACP19352.1; 109 aa, + strand): SaqF. predicted role: biosynthetic, additional
saqA (ACP19353.1; 422 aa, + strand): SaqA. predicted role: biosynthetic; domain order PKS_KS(Iterative-KS)
saqB (ACP19354.1; 407 aa, + strand): SaqB. predicted role: biosynthetic; domain order PKS_KS(Iterative-KS)
saqC (ACP19355.1; 90 aa, + strand): SaqC. predicted role: biosynthetic, additional; domain order ACP
saqD (ACP19356.1; 254 aa, + strand): SaqD. predicted role: biosynthetic, additional; domain order PKS_KR
saqL (ACP19357.1; 314 aa, + strand): SaqL. predicted role: biosynthetic, additional; domain order Polyketide_cyc2 - Polyketide_cyc
saqM (ACP19358.1; 491 aa, + strand): SaqM. predicted role: biosynthetic, additional
saqN (ACP19359.1; 253 aa, + strand): SaqN. predicted role: biosynthetic, additional; domain order PKS_KR
saqO (ACP19360.1; 194 aa, + strand): SaqO
saqGT1 (ACP19361.1; 424 aa, + strand): SaqGT1. predicted role: biosynthetic; domains MGT
saqJ (ACP19362.1; 469 aa, + strand): SaqJ. predicted role: transport
saqGT2 (ACP19363.1; 443 aa, + strand): SaqGT2. predicted role: biosynthetic; domains MGT
saqGT3 (ACP19364.1; 404 aa, + strand): SaqGT3. predicted role: biosynthetic; domains MGT
saqGT4 (ACP19365.1; 396 aa, + strand): SaqGT4. predicted role: biosynthetic; domains MGT
saqZ1 (ACP19366.1; 199 aa, + strand): SaqZ1. predicted role: biosynthetic, additional; domains dTDP_sugar_isom
saqR1 (ACP19367.1; 162 aa, - strand): SaqR1. predicted role: regulatory
saqK (ACP19368.1; 207 aa, - strand): SaqK. predicted role: regulatory
saqJ1 (ACP19369.1; 518 aa, + strand): SaqJ1. predicted role: transport
saqGT5 (ACP19370.1; 383 aa, + strand): SaqGT5. predicted role: biosynthetic; domains MGT
saqG (ACP19371.1; 353 aa, + strand): SaqG. predicted role: biosynthetic, additional; domains NTP_transf_3
saqH (ACP19372.1; 326 aa, + strand): SaqH. predicted role: biosynthetic, additional; domain order NAD_binding_4
saqZ3 (ACP19373.1; 322 aa, + strand): SaqZ3. predicted role: biosynthetic, additional; domains RmlD_sub_bind
saqQ (ACP19374.1; 436 aa, + strand): SaqQ. predicted role: biosynthetic, additional; domains DegT_DnrJ_EryC1
saqGT6 (ACP19375.1; 416 aa, + strand): SaqGT6. predicted role: biosynthetic; domains MGT
saqR (ACP19376.1; 251 aa, + strand): SaqR. predicted role: biosynthetic, additional; domains RmlD_sub_bind
saqS (ACP19377.1; 467 aa, + strand): SaqS
saqT (ACP19378.1; 336 aa, + strand): SaqT. predicted role: biosynthetic, additional
saqW (ACP19379.1; 498 aa, + strand): SaqW. predicted role: biosynthetic, additional
ACP19380.1 (151 aa, - strand): hypothetical protein
ACP19381.1 (349 aa, - strand): hypothetical protein

References: PMID 19384899